Organisms with evidence: Danio rerio, Streptomyces hygroscopicus subsp. jinggangensis, Streptomyces hygroscopicus subsp. limoneus, Streptomyces hygroscopicus subsp. jinggangensis 5008
Source: MetaCyc
The source copy stores no step order; order and directions below are inferred from shared metabolites.

Steps:
1. α-D-sedoheptulopyranose 7-phosphate => 2-epi-5-epi-valiolone + phosphate (EC 4.2.3.152)
   enzyme: 2-epi-5-epi-valiolone synthase [Danio rerio], encoded by eevs (E7EXW6); cofactors: NAD+, Co2+
   enzyme: 2-epi-5-epi-valiolone synthase [Streptomyces hygroscopicus], encoded by valA (SHJG_0276); cofactors: NAD+, Co2+
2. 2-epi-5-epi-valiolone => 5-epi-valiolone (EC 5.1.3.33)
   enzyme: 2-epi-5-epi-valiolone epimerase [Streptomyces hygroscopicus], encoded by valD (Q1L2K7); cofactors: Fe2+
3. 5-epi-valiolone => valienone + H2O
   no enzyme is linked to this step in the database
4. valienone + ATP => H+ + valienone 7-phosphate + ADP (EC 2.7.1.214)
   enzyme: valienone kinase [Streptomyces hygroscopicus], encoded by valC (Q3T6E2)
5. valienone 7-phosphate + a reduced unknown electron carrier => valienol 7-phosphate + an oxidized unknown electron carrier (EC 1.1.1.-)
   no enzyme is linked to this step in the database
6. valienol 7-phosphate => valienol 1-phosphate
   no enzyme is linked to this step in the database
7. GTP + valienol 1-phosphate + H+ => GDP-valienol + diphosphate (EC 2.7.7.91)
   enzyme: valienol-1-phosphate guanylyltransferase [Streptomyces hygroscopicus], encoded by vldB (SHL15_8009); cofactors: Mg2+
8. valienone 7-phosphate + NADH + H+ => validone 7-phosphate + NAD+ (EC 1.3.1.-)
   enzyme: valienone 7-phosphate dehydrogenase [Streptomyces hygroscopicus subsp. jinggangensis 5008], encoded by valN (H2K883)
   follows step 4
9. L-glutamate + validone 7-phosphate => 2-oxoglutarate + validamine 7-phosphate (EC 2.6.1.M1)
   enzyme: validone 7-phosphate aminotransferase [Streptomyces hygroscopicus], encoded by valM (Q1L2L3)
10. GDP-valienol + validamine 7-phosphate => validoxylamine A 7'-phosphate + GDP + H+ (EC 2.5.1.135)
   enzyme: validamine 7-phosphate valienyltransferase [Streptomyces hygroscopicus], encoded by vldE (SHL15_8006)
   follows step 7
11. validoxylamine A 7'-phosphate + H2O => validoxylamine A + phosphate (EC 3.1.3.101)
   enzyme: validoxylamine A 7'-phosphate phosphatase [Streptomyces hygroscopicus], encoded by vldH (SHL15_8003)
12. UDP-α-D-glucose + validoxylamine A => validamycin A + UDP + H+ (EC 2.4.1.338)
   enzyme: validoxylamine A glucosyltransferase [Streptomyces hygroscopicus], encoded by vldK (SHJG_0282)
13. validamycin A + 2-oxoglutarate + oxygen => validamycin B + succinate + CO2 (EC 1.14.11.52)
   enzyme: validamycin A dioxygenase [Streptomyces hygroscopicus], encoded by vldW (SHL15_8012); cofactors: Fe2+

Genes (11): eevs, valA, valD, valC, vldB, valN, valM, vldE, vldH, vldK, vldW

This is the pathway validamycin biosynthesis

Identifier: PWY-5818
Pathway class: Antibiotic Biosynthesis
Expected taxonomic range: Actinobacteria
